Reaction: ACYL-COA (MNXM491059) + H2O (WATER) = Carboxylates (MNXM496984) + CoA (MNXM727276)
Not balanced or not checked.
Compounds:
- ACYL-COA (MNXM491059; seedM:cpd22234), C22H31N7O17P3S*, charge -4, SMILES [*]C(=O)SCCNC(=O)CCNC(=O)[C@H](O)C(C)(C)COP(=O)([O-])OP(=O)([O-])OC[C@H]1O[C@@H](N2C=NC3=C(N)N=CN=C32)[C@H](O)[C@@H]1OP(=O)([O-])[O-]
- H2O (WATER; mnx:WATER), H2O, charge 0, SMILES [H]O[H]
- Carboxylates (MNXM496984; seedM:cpd26675), CHO2*, charge 0, SMILES [*]C(=O)O[H]
- CoA (MNXM727276; chebi:57287), C21H32N7O16P3S, charge -4, SMILES CC(C)(COP(=O)([O-])OP(=O)([O-])OC[C@H]1O[C@@H](N2C=NC3=C2N=CN=C3N)[C@H](O)[C@@H]1OP(=O)([O-])[O-])[C@@H](O)C(=O)NCCC(=O)NCCS

The same reaction in each source database:
- ModelSEED: H2O + ACYL-COA = CoA + H+ + Carboxylates

Names: ADP-dependent medium-chain-acyl-CoA hydrolase; 3.1.2.19-RXN.c; ADP-dependent-medium-chain-acyl-CoA hydrolase; acyl coenzyme A hydrolase; acyl coenzyme A thioesterase; acyl-CoA hydrolase; acyl-CoA thioesterase; medium-chain acyl coenzyme A hydrolase; medium-chain acyl-CoA hydrolase; medium-chain acyl-thioester hydrolase; medium-chain hydrolase; myristoyl-CoA thioesterase; thioesterase B; thioesterase II; 3.1.2.19-RXN.m; ACYL-COA-HYDROLASE-RXN.r
EC numbers: 3.1.2.19 (ADP-dependent medium-chain-acyl-CoA hydrolase); 3.1.2.20 (acyl-CoA hydrolase)
Source identifiers: ModelSEED rxn17804, ModelSEED rxn17805, ModelSEED rxn19048
MetaNetX MNXR174251
